Pathway figure: Non-Structural Proteins from Human T-cell Leukemia Virus Type 1 in Cellular Membranes—Mechanisms for Viral Survivability and Proliferation
Paper: Non-Structural Proteins from Human T-cell Leukemia Virus Type 1 in Cellular Membranes—Mechanisms for Viral Survivability and Proliferation. Elka R. Georgieva. Int J Mol Sci. 2018 Nov;19(11):3508. PMC6274929, F3
Text mining of the figure suggests these Homo sapiens genes: TRB, TRA, NFATC2, TRD, NFATC3, NFATC4, NFAT5, TRG, NFATC1

Caption: p8I inhibits T cell receptor (TCR) signal transduction and NFAT activation: p8I is a proteolytic product of p12I in the ER membranes, the protein traffics to plasma membrane and localizes in the immunological synapse; p8I interacts with and inhibits the phosphorylation of the transmembrane protein called linker for activation of T cells (LAT) and by doing so, p8I disables LAT to transmit signals from TCR and to interact with other proteins, such as phospholipase C gamma 1, Vav proteins, and lymphocyte-specific protein tyrosine kinase (shown in red, cyan and green) on the TCR signaling pathway.
